A KEGG ortholog group

[Functional classification]
* KEGG Orthology (KO) > Not Included in Pathway or Brite > Unclassified: signaling and cellular processes > Cell growth

This ortholog is spore coat protein F.
KEGG ortholog K06329
Symbol: cotF

[Genes in model organisms]
* Bacillus subtilis subsp. subtilis 168: cotF
